Type: protein
Organism: Homo sapiens

Curated causal relations that act on it:
1. PKA (protein family: PRKACA, PRKACG, PRKACB) down-regulates the activity of [this protein] by phosphorylation at Ser618 (ARLKSRPsAPWTGQI).
  Evidence (PMID 9029142; in vitro): This interaction is regulated by phosphorylation of Ser482 in the linker between myomesin domains My4 and My5. Myomesin phosphorylation at this site by cAMP-dependent kinase and similar or identical activities in muscle extracts block the association with titin.

Regulated entity: MYOM1
Identifier: P52179
Protein name: Myomesin-1